MNXR123767: reaction in the MetaNetX namespace

Reaction: 17R-hydroxy-(4Z,7Z,10Z,13Z,15E,19Z)-docosahexaenoate + Acceptor + H2O = a reduced two electron carrier + (4Z,7Z,10Z,13Z,16Z,19Z)-docosahexaenoate + O2
Not balanced or not checked.
EC numbers: 1.14.99

The same reaction in each source database:
- MetaCyc RXN66-498: (4Z,7Z,10Z,13Z,16Z,19Z)-docosahexaenoate + dioxygen + a reduced two electron carrier => 17(R)-HDoHE + H2O + an oxidized electron carrier
